BCHE: pathway-derived functional interactions
Reactome functional interaction network. Organism: Homo sapiens.

BCHE acts on [catalysis] GHRL.
BCHE is acted on by [expression control] ETV4, JUN, POU2F1.